Organism: Homo sapiens
Assembly: Heterodimer

Components:
- CEBPB (CCAAT/enhancer-binding protein beta, UniProt P17676), 1 copy
- BATF (Basic leucine zipper transcriptional factor ATF-like, UniProt Q16520), 1 copy

Evidence: physical interaction evidence used in manual assertion (ECO:0000353); intact:EBI-10890768
References: PMID 20102225, PMID 28186491, PMID 23661758

Complex: bZIP transcription factor complex, BATF-CEBPB
Complex Portal accession: CPX-7007
Also called: CEBPB-BATF transcription factor complex

Transcription factor complex which binds to a specific DNA consensus sequence to regulate transcription. The DNA recognition sequence depends on the composition of the bZIP dimer with the complex either binding to the preferred region of one of the partners or to a novel bZIP cognate site.

Properties: Dimerization is mediated by the basic leucine-zipper (bZIP) 60-80 amino acid domain, consisting of a highly conserved DNA binding basic region and a more diversified leucine zipper dimerization region. The latter domain adopts an alpha helical structure where leucine, or leucine-like, side chains line up on the same side of the helix and interact with the alpha helix of the leucine zipper of the other family member to enable dimer formation. DNA binding specificity appears to be linked to low-affinity binding sites which guide transcription factors to their cognate target sites.

Gene Ontology: regulation of transcription by RNA polymerase II (GO:0006357); nucleus (GO:0005634); RNA polymerase II transcription regulatory region sequence-specific DNA binding (GO:0000977); DNA-binding transcription factor activity, RNA polymerase II-specific (GO:0000981); RNA polymerase II transcription regulator complex (GO:0090575)